heptanoate + NADPH + ATP + H(+) = heptanal + AMP + diphosphate + NADP(+)
Rhea reaction RHEA:68928

Left side:
- heptanoate: CHEBI:32362; formula C7H13O2, charge -1; SMILES CCCCCCC(=O)[O-]
- NADPH [NADPH(4−)]: CHEBI:57783; formula C21H26N7O17P3, charge -4; SMILES NC(=O)C1=CN([C@@H]2O[C@H](COP(=O)([O-])OP(=O)([O-])OC[C@H]3O[C@@H](n4cnc5c(N)ncnc54)[C@H](OP(=O)([O-])[O-])[C@@H]3O)[C@@H](O)[C@H]2O)C=CC1
- ATP [ATP(4−)]: CHEBI:30616; formula C10H12N5O13P3, charge -4; SMILES Nc1ncnc2c1ncn2[C@@H]1O[C@H](COP(=O)([O-])OP(=O)([O-])OP(=O)([O-])[O-])[C@@H](O)[C@H]1O
- H(+) [hydron]: CHEBI:15378; formula H, charge 1; SMILES [H+]
Right side:
- heptanal: CHEBI:34787; formula C7H14O, charge 0; SMILES CCCCCCC=O
- AMP [adenosine 5'-monophosphate(2−)]: CHEBI:456215; formula C10H12N5O7P, charge -2; SMILES Nc1ncnc2c1ncn2[C@@H]1O[C@H](COP(=O)([O-])[O-])[C@@H](O)[C@H]1O
- diphosphate [diphosphate(3−)]: CHEBI:33019; formula HO7P2, charge -3; SMILES O=P([O-])([O-])OP(=O)([O-])O
- NADP(+) [NADP(3−)]: CHEBI:58349; formula C21H25N7O17P3, charge -3; SMILES NC(=O)c1ccc[n+]([C@@H]2O[C@H](COP(=O)([O-])OP(=O)([O-])OC[C@H]3O[C@@H](n4cnc5c(N)ncnc54)[C@H](OP(=O)([O-])[O-])[C@@H]3O)[C@@H](O)[C@H]2O)c1
Reaction SMILES (left to right): CCCCCCC(=O)[O-].NC1=NC=NC2=C1N=CN2[C@@H]1O[C@H](COP(=O)([O-])OP(=O)([O-])OP(=O)([O-])[O-])[C@@H](O)[C@H]1O.NC(=O)C1=CN([C@@H]2O[C@H](COP(=O)([O-])OP(=O)([O-])OC[C@H]3O[C@@H](N4C=NC5=C4N=CN=C5N)[C@H](OP(=O)([O-])[O-])[C@@H]3O)[C@@H](O)[C@H]2O)C=CC1.[H+]>>CCCCCCC=O.NC1=NC=NC2=C1N=CN2[C@@H]1O[C@H](COP(=O)([O-])[O-])[C@@H](O)[C@H]1O.O=P([O-])([O-])OP(=O)([O-])O.NC(=O)C1=CC=C[N+]([C@@H]2O[C@H](COP(=O)([O-])OP(=O)([O-])OC[C@H]3O[C@@H](N4C=NC5=C4N=CN=C5N)[C@H](OP(=O)([O-])[O-])[C@@H]3O)[C@@H](O)[C@H]2O)=C1
Status: approved, chemically balanced.
Specific form of: a carboxylate + NADPH + ATP + H(+) = an aldehyde + AMP + diphosphate + NADP(+) (RHEA:50916)

Enzymes curated in Swiss-Prot (1 proteins, 1 organisms):
- Neurospora crassa (strain ATCC 24698 / 74-OR23-1A / CBS 708.71 / DSM 1257 / FGSC 987): NCU05000, Carboxylic acid reductase (Q7RW48; physiological direction left-to-right; experimental; PMID:29515539)

Literature: PMID:29515539
